Kinase: TGM2 (transglutaminase 2)
Species: Homo sapiens
Database: PhosphoSitePlus kinase-substrate dataset
Notation: residue and position, then seven residues on each side, with modifiable residues in lower case

Substrates (1):
- H3C1 (H3 clustered histone 1): S10 tkQtArkstGGkAPr in Histone (in vitro); S28 ATkAArksAPATGGV in Histone (in vitro)
